Organism: Homo sapiens
Source: HGNC, mainclass

Members (3):
- PELI1, PELI2, PELI3

Category: Pellino E3 ubiquitin protein ligases